MNXR199450: reaction in the MetaNetX namespace

Reaction: a reduced one electron carrier + [NiFe]-hydrogenase Ni-C state = [NiFe]-hydrogenase Ni-R state + Acceptor
Not balanced or not checked.
Compounds:
- a reduced one electron carrier (MNXM1134311; metacycM:Donor-H1), H4*, charge 0, SMILES [H][*]([H])([H])[H]
- [NiFe]-hydrogenase Ni-C state (MNXM1563023; metacycM:Ni-C), C3H8FeN2NiOS4*4, charge 5, SMILES [*]S~[Ni+3]12(~S[*])~[H-]~[Fe+2](~C#N)(~C#N)(~C#[O+])(~S~1[*])~S~2[*]
- [NiFe]-hydrogenase Ni-R state (MNXM1563024; metacycM:Ni-R), C3H8FeN2NiOS4*4, charge 4, SMILES [*]S~[Ni+2]12(~S[*])~[H-]~[Fe+2](~C#N)(~C#N)(~C#[O+])(~S~1[*])~S~2[*]
- Acceptor (MNXM8975; keggC:C00028)

The same reaction in each source database:
- MetaCyc RXN-22652: [NiFe]-hydrogenase Ni-R state + H+ + an oxidized electron carrier <=> [NiFe]-hydrogenase Ni-C state + a reduced one electron carrier
